A human signalling or metabolic network element (an asterisk marks a variant)

Definition:
TRIP13+MAD2L1BP -| MCC -| ANAPC

Steps:
1. TRIP13+MAD2L1BP inhibits MCC (MAD2L1+BUB1B+BUB3+CDC20).
2. MCC inhibits ANAPC (ANAPC1+ANAPC2+CDC27+ANAPC4+ANAPC5+CDC16+ANAPC7+CDC23+ANAPC10+ANAPC11+CDC26).

Genes:
TRIP13; thyroid hormone receptor interactor 13 (GeneID 9319)
MAD2L1BP; MAD2L1 binding protein (GeneID 9587)
MAD2L1; mitotic arrest deficient 2 like 1 (GeneID 4085)
BUB1B; BUB1 mitotic checkpoint serine/threonine kinase B (GeneID 701)
BUB3; BUB3 mitotic checkpoint protein (GeneID 9184)
CDC20; cell division cycle 20 (GeneID 991)
ANAPC1; anaphase promoting complex subunit 1 (GeneID 64682)
ANAPC2; anaphase promoting complex subunit 2 (GeneID 29882)
CDC27; cell division cycle 27 (GeneID 996)
ANAPC4; anaphase promoting complex subunit 4 (GeneID 29945)
ANAPC5; anaphase promoting complex subunit 5 (GeneID 51433)
CDC16; cell division cycle 16 (GeneID 8881)
ANAPC7; anaphase promoting complex subunit 7 (GeneID 51434)
CDC23; cell division cycle 23 (GeneID 8697)
ANAPC10; anaphase promoting complex subunit 10 (GeneID 10393)
ANAPC11; anaphase promoting complex subunit 11 (GeneID 51529)
CDC26; cell division cycle 26 (GeneID 246184)

This network is Disassembly of MCC.
KEGG network element N01533, Homo sapiens
Type: Reference

Network maps:
Regulation of kinetochore-microtubule interactions (nt06515)

Pathways:
Cell cycle (hsa04110)

References:
Kim DH et al. TRIP13 and APC15 drive mitotic exit by turnover of interphase- and unattached kinetochore-produced MCC. Nat Commun 9:4354 (2018) PMID:30341343
